di-methyl arachic acid (cpd15949) in ModelSEED biochemistry

formula C22H43O2, charge -1, mass 339.0

BiGG dmarach

Formed in:
- 2 NADPH + 3 H+ + D-methylmalonyl-CoA + methyl octadecanoate <=> H2O + 2 NADP + CoA + CO2 + di-methyl arachic acid (rxn10735)
Consumed in:
- 2 NADPH + 3 H+ + D-methylmalonyl-CoA + di-methyl arachic acid <=> H2O + 2 NADP + CoA + CO2 + tri-methyl behenic acid (rxn10754)